dactolisib
Rattus norvegicus, Comparative Toxicogenomics Database, MeSH C531198

Effects on cell and tissue processes:
- dactolisib inhibits the reaction [INS protein results in increased activation of protein kinase B activity], in Hepatocytes, Cells, Cultured (PMID 26964897)
- dactolisib results in decreased activation of protein kinase B activity, in Hepatocytes, Cells, Cultured (PMID 26964897)
